Automatic matches of the figure's words to Homo sapiens gene names (unchecked): MTOR, SPN, NLRP3, CASP1

Caption: Overview of QFY therapeutic mechanism for alleviating pneumonia. QFY triggered autophagy via down-regulation of upstream NLRP3/mTOR signaling pathway events, resulting in of the amelioration of inflammatory injury.
Paper: Activation of Autophagy Through the NLRP3/mTOR Pathway: A Potential Mechanism for Alleviation of Pneumonia by QingFei Yin. Xiaozhou Sun, et al. Front Pharmacol. 2021;12:763160. PMC8802069, F9
Pathway figure: Activation of Autophagy Through the NLRP3/mTOR Pathway: A Potential Mechanism for Alleviation of Pneumonia by QingFei Yin
